Extrinsic and intrinsic cues regulate the oligodendrocyte program
Dynamics and Mechanisms of CNS Myelination. Kathryn K. Bercury, et al. Dev Cell. 2015 Feb 23;32(4):447-458. PMC6715306, F1

Progression through the oligodendrocyte lineage is mediated by numerous factors. As highlighted, signaling from the extracellular matrix (sub-figure adapted from ) is critical in modulating the dynamic cytoskeletal reorganization of the premyelinating-myelinating oligodendrocyte transition. Additionally, signal transduction through the Akt/mTOR pathway, modified by PTEN, has been shown to be a regulator of myelin biogenesis. It should be noted that the ERK1/2 signaling pathway is also involved in regulating CNS myelination (), but this figure focuses on the Akt/mTOR pathway investigated in .

Text mining of the figure suggests these Homo sapiens genes: PTEN, MTOR, NRG1, IGF1, MBP, SOX10, YY1, OLIG1, FYN, RHO, BDNF, TCF4, SHH, PDGFRA, ID2, HES5, SOX5, ID4
Text mining of the figure suggests these Mus musculus genes: Pten, Mtor, Nrg1, Mbp, Sox10, Yy1, Olig1, Fyn, Rho, Bdnf, Tcf4, Shh, Pdgfra, Id2, Hes5, Sox5, Id4
